Drug: Clorophene (USAN)
KEGG drug D03564
Also called: Santophen 1 (TN)

Properties
Formula: C13H11ClO
Exact mass: 218.0498
Mol weight: 218.68

Efficacy
Disinfectant

Cross-references
CAS: 120-32-1
PubChem: 17397683
LigandBox: D03564
NIKKAJI: J39.614A
